Isopentenyl diphosphate biosynthesis via mevalonate pathway in Arabidopsis thaliana (Mouse-ear cress)

Class: Isoprenoid biosynthesis

Sub-pathway: isopentenyl diphosphate from (R)-mevalonate
Step 1 of 3: Mevalonate kinase, gene At5g27450, UniProt P46086, EC 2.7.1.36
  (R)-mevalonate + ATP = (R)-5-phosphomevalonate + ADP + H(+) [RHEA:17065]
  Cofactors: Mg(2+)
  Regulation: Its activity is inhibited in vitro by geranyl pyrophosphate (GPP) and farnesyl pyrophosphate (FPP) that bind competitively at the ATP-binding site on the enzyme.
  Location: Cytoplasm
Step 2 of 3: Phosphomevalonate kinase, peroxisomal, gene PMK (At1g31910), UniProt Q9C6T1, EC 2.7.4.2
  (R)-5-phosphomevalonate + ATP = (R)-5-diphosphomevalonate + ADP [RHEA:16341] PMID:24327557
  Location: Peroxisome
  Evidence for the pathway: curator inference
Step 3 of 3: Diphosphomevalonate decarboxylase MVD1, peroxisomal, gene MVD1 (At2g38700), UniProt O23722, EC 4.1.1.33
  (R)-5-diphosphomevalonate + ATP = isopentenyl diphosphate + ADP + CO2 + phosphate [RHEA:23732] PMID:24327557, PMID:26216978
  Location: Peroxisome
  Evidence for the pathway: curator inference
Step 3 of 3: Diphosphomevalonate decarboxylase MVD2, peroxisomal, gene MVD2 (At3g54250), UniProt F4JCU3, EC 4.1.1.33
  (R)-5-diphosphomevalonate + ATP = isopentenyl diphosphate + ADP + CO2 + phosphate [RHEA:23732] PMID:26216978
  Location: Peroxisome
  Function: Performs the first committed step in the biosynthesis of isoprene-containing compounds such as sterols and terpenoids. Is specific for (R)-5-diphosphomevalonate (MVAPP). The catalytic efficiency with (R)-5-phosphomevalonate (MVAP) as substrate is 10000-fold lower than for MVAPP.
  Evidence for the pathway: curator inference
